MNXR182736: TrnRxn_cpd30661

Reaction: sodium iodoacetate [side 1] = sodium iodoacetate [side 2]
Mass and charge balanced. Transport between compartments.
Compounds:
- sodium iodoacetate (MNXM681481; seedM:cpd30661)

The same reaction in each source database:
- ModelSEED rxn39128 (TrnRxn_cpd30661): sodium iodoacetate [inside] = sodium iodoacetate [outside]
